Caption: Schematic diagram showing the molecular signaling pathway for JEV-induced apoptosis and encephalitis via NS4B. JEV particle enters cytoplasm and releases viral RNA, which directs the synthesis of NS4B protein. The synthesized NS4B protein puts two PERK molecules together with its LIG-FHA and LIG-WD40 domains, leading to dimerization and activation of PERK, which causes the phosphorylation of elF2α and subsequent increase of ATF4 translation. The ATF4 protein enters the nucleus and induces the transcription of CHOP gene by binding the UPR element (UPRE). CHOP then triggers apoptosis and encephalitis.
Paper: Japanese Encephalitis Virus Induces Apoptosis and Encephalitis by Activating the PERK Pathway. Qianruo Wang, et al. J Virol. 2019 Sep 1;93(17):e00887-19. PMC6694805, FIG 8
Pathway figure: Schematic diagram showing the molecular signaling pathway for JEV-induced apoptosis and encephalitis via NS4B
